Category: Solute carrier family 36
Organism: Homo sapiens
Source: HGNC, mainclass

Members (4):
1. SLC36A1, SLC36A2, SLC36A3, SLC36A4